Organism: Pseudomonas putida (strain ATCC 47054 / DSM 6125 / CFBP 8728 / NCIMB 11950 / KT2440)

Sub-pathway: L-isoleucine from 2-oxobutanoate
Step 2 of 4: Ketol-acid reductoisomerase (NADP(+)), gene ilvC (PP_4678), UniProt Q88DZ0, EC 1.1.1.86
  (2R)-2,3-dihydroxy-3-methylbutanoate + NADP(+) = (2S)-2-acetolactate + NADPH + H(+) [RHEA:22068]
  (2R,3R)-2,3-dihydroxy-3-methylpentanoate + NADP(+) = (S)-2-ethyl-2-hydroxy-3-oxobutanoate + NADPH + H(+) [RHEA:13493]
  Cofactors: Mg(2+)
  Function: Involved in the biosynthesis of branched-chain amino acids (BCAA). Catalyzes an alkyl-migration followed by a ketol-acid reduction of (S)-2-acetolactate (S2AL) to yield (R)-2,3-dihydroxy-isovalerate. In the isomerase reaction, S2AL is rearranged via a Mg-dependent methyl migration to produce 3-hydroxy-3-methyl-2-ketobutyrate (HMKB). In the reductase reaction, this 2-ketoacid undergoes a metal-dependent reduction by NADPH to yield (R)-2,3-dihydroxy-isovalerate.
  Evidence for the pathway: by sequence model
Step 3 of 4: Dihydroxy-acid dehydratase, gene ilvD (PP_5128), UniProt Q88CQ2, EC 4.2.1.9
  (2R)-2,3-dihydroxy-3-methylbutanoate => 3-methyl-2-oxobutanoate + H2O [RHEA:24809]
  (2R,3R)-2,3-dihydroxy-3-methylpentanoate => (S)-3-methyl-2-oxopentanoate + H2O [RHEA:27694]
  Cofactors: [2Fe-2S] cluster, Mg(2+)
  Function: Functions in the biosynthesis of branched-chain amino acids. Catalyzes the dehydration of (2R,3R)-2,3-dihydroxy-3-methylpentanoate (2,3-dihydroxy-3-methylvalerate) into 2-oxo-3-methylpentanoate (2-oxo-3-methylvalerate) and of (2R)-2,3-dihydroxy-3-methylbutanoate (2,3-dihydroxyisovalerate) into 2-oxo-3-methylbutanoate (2-oxoisovalerate), the penultimate precursor to L-isoleucine and L-valine, respectively.
  Evidence for the pathway: by sequence model

Pathway: L-isoleucine biosynthesis (amino-acid biosynthesis) in Pseudomonas putida (strain ATCC 47054 / DSM 6125 / CFBP 8728 / NCIMB 11950 / KT2440).
